MNXR153869: Uptake of 2-hydroxy-atorvastatin-acid into hepatocytes

Reaction: hydrogencarbonate (MNXM1094693) [side 1] + ortho-hydroxyatorvastatin (MNXM159054) [side 2] = hydrogencarbonate (MNXM1094693) [side 2] + ortho-hydroxyatorvastatin (MNXM159054) [side 1]
Mass and charge balanced. Transport between compartments.

The same reaction in each source database:
- BiGG 2HATVACIDthc (Uptake of 2-hydroxy-atorvastatin-acid into hepatocytes): Bicarbonate [extracellular] + 2-hydroxy-atorvastatin-acid / ortho-hydroxy-atorvastatin acid [cytosol] = Bicarbonate [cytosol] + 2-hydroxy-atorvastatin-acid / ortho-hydroxy-atorvastatin acid [extracellular]
- VMH 2HATVACIDthc: Bicarbonate [cytosol] + 2-hydroxy-atorvastatin-acid / ortho-hydroxy-atorvastatin acid [extracellular] => Bicarbonate [extracellular] + 2-hydroxy-atorvastatin-acid / ortho-hydroxy-atorvastatin acid [cytosol]
